Type: small molecule
Organism: Homo sapiens

Targets:
- [this small molecule] up-regulates the activity of ADRA1A by chemical activation. PMID 7651358, PMID 31160049
- [this small molecule] up-regulates the activity of ADRA1B by chemical activation. PMID 7651358, PMID 31160049
- [this small molecule] up-regulates the activity of ADRA1D by chemical activation. PMID 7651358, PMID 31160049
- [this small molecule] up-regulates the activity of ADRA2A by chemical activation. PMID 9605427, PMID 31160049
- [this small molecule] up-regulates the activity of ADRA2B by chemical activation. PMID 31160049, PMID 9605427
- [this small molecule] up-regulates the activity of ADRA2C by chemical activation. PMID 9605427, PMID 31160049

Regulator: (R)-noradrenaline
Identifier: CHEBI:18357